SRSF3: innate immunity interactions
Curated in InnateDB. Organism: Homo sapiens.

EEB physically associates with SRSF3 (physical association). anti bait coimmunoprecipitation, epithelial cell, prostate gland, PMID 24457600
RNF2 (RING1B) physically associates with SRSF3 (physical association). anti bait coimmunoprecipitation, epithelial cell, prostate gland, PMID 24457600